# St3gal2 (CMP-N-acetylneuraminate-beta-galactosamide-alpha-2,3-sialyltransferase 2, Q11204), Mus musculus

Lipid metabolism enzyme curated in SwissLipids (SLP:000001389). Curated reactions: 5.

1. Ganglioside GA1 (d18:1) + CMP-N-acetyl-beta-neuraminate => Ganglioside GM1b (d18:1) + H+ + CMP(2-) (RHEA:47561)
2. CMP-N-acetyl-beta-neuraminate + Ganglioside GD1b (d18:1) => H+ + CMP(2-) + Ganglioside GT1b (d18:1) (RHEA:47573)
3. CMP-N-acetyl-beta-neuraminate + Ganglioside GD1b => CMP(2-) + Ganglioside GT1b + H+ (RHEA:48241)
4. CMP-N-acetyl-beta-neuraminate + Ganglioside GA1 => CMP(2-) + H+ + Ganglioside GM1b (RHEA:48245)
5. CMP-N-acetyl-beta-neuraminate + Ganglioside GM1 (d18:1(4E)/18:0) => H+ + CMP(2-) + Ganglioside GD1a (d18:1(4E)/18:0) (RHEA:48249)